ERG12, mevalonate kinase (Saccharomyces cerevisiae S288c)

Lipid-related gene in the LIPID MAPS Proteome Database (LMP007422). Gene ID 855248. UniProt P07277.

Synonyms: RAR1
Alternate names: mevalonate kinase
EC Number: 2.7.1.36
Catalytic Activity: ATP + (R)-mevalonate = ADP + (R)-5- phosphomevalonate.
Enzyme Regulation: Farnesyl pyrophosphate and geranyl pyrophosphate inhibit mevalonate kinase by binding competitively at the ATP-binding site.
Function: May contribute to the regulation of the isoprenoid and sterol pathway in living cells.
Function: RAR (regulation of autonomous replication) is a protein whose activity increases the mitotic stability of plasmids.
Pathway: Isoprenoid biosynthesis; isopentenyl diphosphate biosynthesis via mevalonate pathway; isopentenyl diphosphate from (R)-mevalonate: step 1/3.
Similarity: Belongs to the GHMP kinase family. Mevalonate kinase subfamily. {ECO:0000305}.
Subcellular Location: Cytoplasm.
Subunit: Homodimer.
KEGG pathways: Peroxisome; Terpenoid backbone biosynthesis
GO function: ATP binding (IEA); mevalonate kinase activity (IDA)
GO process: ergosterol biosynthetic process (IMP); farnesyl diphosphate biosynthetic process, mevalonate pathway (IMP); isopentenyl diphosphate biosynthetic process, mevalonate pathway (IMP)
GO component: cytoplasm (IEA)
Domains: GHMP kinase N-terminal domain; GHMP kinase, ATP-binding, conserved site; GHMP kinase, C-terminal domain; Mevalonate kinase; Mevalonate/galactokinase; Ribosomal protein S5 domain 2-type fold; Ribosomal protein S5 domain 2-type fold, subgroup